# CHAT mutation
KEGG variant 1103v1, Homo sapiens
Type: Loss of function
Gene: CHAT  choline O-acetyltransferase isoform 2

Variations
mutations; OmimVar: 118490

Networks
Neuroactive ligand signaling (nt06544)

Diseases
Congenital myasthenic syndrome (H00770)

References
Ohno K et al. Choline acetyltransferase mutations cause myasthenic syndrome associated with episodic apnea in humans. Proc Natl Acad Sci U S A 98:2017-22 (2001) PMID:11172068
